Organism: Homo sapiens

Ligands in cell-cell communication lists:
ADRB2 (Beta-2 adrenergic receptor): listed by Cellinker (via LIANA)

Receptor: HNRNPK
Protein name: Heterogeneous nuclear ribonucleoprotein K